Pathway: glycerophospholipid metabolism
Organism: Pseudomonas putida (strain ATCC 700007 / DSM 6899 / JCM 31910 / BCRC 17059 / LMG 24140 / F1)

Class: Membrane lipid metabolism

Member: Glycerol-3-phosphate dehydrogenase [NAD(P)+], gene gpsA (Pput_1698), UniProt A5W144, EC 1.1.1.94
  dihydroxyacetone phosphate + NADH + H(+) => sn-glycerol 3-phosphate + NAD(+) [RHEA:11092]
  dihydroxyacetone phosphate + NADPH + H(+) => sn-glycerol 3-phosphate + NADP(+) [RHEA:11096]
  Location: Cytoplasm
  Evidence for the pathway: by sequence model
